CLAG3 contribution to increased permeability of infected erythrocytes

Organism: Plasmodium falciparum 3D7
Source: Malaria Parasite Metabolic Pathways (MPMP)

Category: Physiology > Permeability of the membrane of the infected RBC

Proteins in the map:
- Clag2: PF3D7_0220800 (cytoadherence linked asexual protein 2)
- Clag3: PF3D7_0302200 (cytoadherence linked asexual protein 3.2); PF3D7_0302500 (cytoadherence linked asexual protein 3.1)
- Clag8: PF3D7_0831600 (cytoadherence linked asexual protein 8)
- Clag9: PF3D7_0935800 (cytoadherence linked asexual protein 9)
- rhoph2: PF3D7_0929400 (high molecular weight rhoptry protein 2)
- rhoph3: PF3D7_0905400 (high molecular weight rhoptry protein 3)
